Combinatorial assembly of the zeaxanthin biosynthetic pathway using the GS system
Golden Standard: a complete standard, portable, and interoperative MoClo tool for model and non-model proteobacteria. Blas Blázquez, et al. Nucleic Acids Res. 2023 Oct 27;51(19):NA. PMC10602866, F7

Combinatorial assembly of the zeaxanthin biosynthetic pathway using the GS system. (A) Scheme of the heterologous zeaxanthin biosynthetic pathway in E. coli from glyceraldehyde 3-phosphate (G3P) and pyruvate using enzymes from P. agglomerans: FPP, farnesyl pyrophosphate; IPP, isopentyl diphosphate; GGPP, geranylgeranyl diphosphate; crtE, geranygeranyl synthase; crtB, phytoene synthase; crtI, phytoene desaturase; crtY, lycopene cyclase; crtZ, b-carotene hydroxylase. (B) Scheme of the assembly of level 0 parts and level 1 TUs for zeaxanthin production with multiple level 0 Anderson promoter parts (http://parts.igem.org/Promoters/Catalog/Anderson) into a polycistronic level 2 genetic device using Golden Standard assembly. (C) LB petri dish plate image showing colonies of E. coli cells transformed with the mix of level 2 parts for zeaxanthin production. Yellow colonies are positive colonies producing zeaxanthin, while the blue colonies are negative colonies carrying the empty vector. (D) Restreaking of different intensity yellow colonies selected by eyesight for subsequent analysis of the promoters used (1 to 5), 0, negative control colony. (E). Heat map showing the combination of Anderson's promoters for each CDS part in the five selected colonies.
